glucoside 3-dehydrogenase (acceptor)
EC 1.1.99.13
Class: Oxidoreductases > Acting on the CH-OH group of donors > With unknown physiological acceptors
Systematic name: D-aldohexoside:acceptor 3-oxidoreductase
Also called: D-glucoside 3-dehydrogenase (ambiguous); D-aldohexopyranoside dehydrogenase (ambiguous); D-aldohexoside:(acceptor) 3-oxidoreductase; thuA (gene name); thuB (gene name); glucoside 3-dehydrogenase

Reaction
* sucrose + acceptor = 3-dehydro-alpha-D-glucosyl-beta-D-fructofuranoside + reduced acceptor

Reactions in KEGG
* Lactose + Acceptor <=> 3-Ketolactose + Reduced acceptor (R01680)
* Lactose + Acceptor <=> 3-Ketolactose + Reduced acceptor (R06219)
* Sucrose + FAD <=> 3-Ketosucrose + FADH2 (R00807)
* Sucrose + Acceptor <=> 3-Ketosucrose + Reduced acceptor (R00808)
* Sucrose + FAD <=> 3-Ketosucrose + FADH2 (R06233)

Substrates
* sucrose; acceptor

Products
* 3-dehydro-alpha-D-glucosyl-beta-D-fructofuranoside; reduced acceptor

Pathways
* Starch and sucrose metabolism (map00500)

Comment
* The enzymes from members of the Rhizobiaceae family (such as Agrobacterium tumefaciens) act on disaccharides that contain a glucose moiety at the non-reducing end, such as sucrose, trehalose, leucrose, palatinose, trehalulose, and maltitol, forming the respective 3'-keto derivatives. cf. EC 1.1.2.11, glucoside 3-dehydrogenase (cytochrome c).

History
* EC 1.1.99.13 created 1972, modified 2022

References
* Jensen JB et al. Role of trehalose transport and utilization in Sinorhizobium meliloti--alfalfa interactions. Mol Plant Microbe Interact 18:694-702 (2005) PMID:16042015
* Ampomah OY et al. The thuEFGKAB operon of rhizobia and agrobacterium tumefaciens codes for transport of trehalose, maltitol, and isomers of sucrose and their assimilation through the formation of their 3-keto derivatives. J Bacteriol 195:3797-807 (2013) PMID:23772075
* Ampomah OY and Jensen JB. The trehalose utilization gene thuA ortholog in Mesorhizobium loti does not influence competitiveness for nodulation on Lotus spp. World J Microbiol Biotechnol 30:1129-34 (2014) PMID:24142427
